PLA2G4B (Homo sapiens): relations recorded in HumanCyc
These relations were computed from reaction records, so a cited paper may support only one of the underlying steps.

PLA2G4B catalyses a step that follows the step catalysed by CEPT1 [PMID 1904318, 2925608, 2925633, 8083230, 9417066, 9705332 and 18 more]; CHPT1; LPCAT1 [PMID 1904318, 2925608, 8083230, 9212163, 9417066, 9461603 and 28 more]; LPCAT2 [PMID 1904318, 2925608, 8083230, 9417066, 9705332, 10085124 and 18 more]; LPCAT3 [PMID 1904318, 2925608, 2925633, 8083230, 9417066, 9705332 and 23 more]; LPCAT4 [PMID 1904318, 2925608, 2925633, 8083230, 9212163, 9417066 and 33 more].
PLA2G4B catalyses a step that precedes the step catalysed by CLC; LGALS13; LPCAT1 [PMID 1904318, 2925608, 8083230, 9212163, 9417066, 9461603 and 28 more]; LPCAT2 [PMID 1904318, 2925608, 8083230, 9417066, 9705332, 10085124 and 18 more]; LPCAT3 [PMID 1904318, 2925608, 2925633, 8083230, 9417066, 9705332 and 23 more]; LPCAT4 [PMID 1904318, 2925608, 2925633, 8083230, 9212163, 9417066 and 33 more]; LYPLA1; LYPLA2; PLA2G15; PNPLA6.